Pathway figure: Steroid biosynthetic pathway
Paper: Mechanisms of Hypertension: The Expanding Role of Aldosterone. E. MARIE FREEL, et al. J Am Soc Nephrol. ;15(8):1993-2001. PMC1283142, F1

Caption: Steroid biosynthetic pathway. Synthesis of cortisol and aldosterone begins with the conversion of cholesterol to pregnenolone by the cytochrome p450 side-chain cleavage enzyme located on the inner mitochondrial membrane. Sequential dehydrogenation and hydroxylation reactions form deoxycorticosterone (DOC). In the zona fasciculata, not all progesterone undergoes 17α hydroxylation, and so both DOC and the cortisol precursor 11-deoxycortisol are formed. In humans, both the zona glomerulosa and zona fasciculata can convert DOC to corticosterone. However, formation of aldosterone from DOC through corticosterone is unique to the cells of the zona glomerulosa as a result of selective expression of the enzyme aldosterone synthase. a17αOH = 17 alpha Hydroxylase; b3βHSD = Hydroxysteroid dehydrogenase.
